Caption: Schematic drawing of the tocopherol biosynthetic pathway. Abbreviations: DMAPP, dimithylallyldiphosphate; ChlP, geranylgeranyldiphosphate reductase; Hpd, p-hydroxyphenylpyruvate dioxygenase; IPP, isopentenyldiphosphate; MEP, methylerythritol phosphate; TyrA, bifunctional chorismate mutase and prephenate dehydrogenase; Vte1, tocopherol cyclase; Vte2, homogentisate phytyltransferase; Vte3, 2-methyl-6-phytylbenzoquinol methyltransferase; Vte4, γ-tocopherol methyltransferase.
Paper: Application of the Synechococcus nirA Promoter To Establish an Inducible Expression System for Engineering the Synechocystis Tocopherol Pathway. Qungang Qi, et al. Appl Environ Microbiol. 2005 Oct;71(10):5678-5684. PMC1265929, F1
Pathway figure: Schematic drawing of the tocopherol biosynthetic pathway
